Reaction: NAD+ + (S)-1-Phenylethanol <-> NADH + H+ + Acetophenone (SABIO-RK)
Pathways: Degradation of aromatic compounds; Ethylbenzene degradation; Microbial metabolism in diverse environments
KEGG Reaction: R05352
MetaNetX Reaction: MNXR109504
Rhea Reaction: 28201
MetaCyc Reaction: RXN-1302

Aromatoleum aromaticum EbN1: (S)-1-phenylethanol dehydrogenase (EC 1.1.1.311).
  - H+ + NADH + Acetophenone => NAD+ + (S)-1-Phenylethanol; rate law Michaelis-Menten; pH 8, 30 °C; concentration(NADH) 6e-07 to 1e-05 M, kcat 1.6 s^-1, concentration(Acetophenone) 1e-05 M, Km(NADH) 3.3e-06 ± 5e-07 M
Aromatoleum aromaticum EbN1: (S)-1-phenylethanol dehydrogenase (EC 1.1.1.311), ped (Q5P5I4). Source: (S)-1-phenylethanol dehydrogenase of Azoarcus sp. strain EbN1, an enzyme of anaerobic ethylbenzene catabolism (PMID 11479712).
  - (S)-1-Phenylethanol + NAD+ => NADH + Acetophenone + H+; rate law Michaelis-Menten; pH 8, 30 °C; kcat 2 s^-1, concentration(NAD+) 0.0005 M, Km((S)-1-Phenylethanol) 1.6e-06 ± 3e-07 M, concentration((S)-1-Phenylethanol) 1e-06 to 3e-05 M
  - (S)-1-Phenylethanol + NAD+ => Acetophenone + H+ + NADH; rate law Michaelis-Menten; pH 8, 30 °C; Km(NAD+) 5.1e-05 ± 6e-06 M, concentration(NAD+) 1e-05 to 0.0005 M, kcat 2 s^-1, concentration((S)-1-Phenylethanol) 0.001 M
  - H+ + Acetophenone + NADH => (S)-1-Phenylethanol + NAD+; rate law Michaelis-Menten; pH 8, 30 °C; Km(Acetophenone) 1e-06 ± 4e-08 M, concentration(Acetophenone) 1e-06 to 3e-05 M, kcat 1.6 s^-1, concentration(NADH) 0.00025 M
Ovis aries: L-iditol 2-dehydrogenase (EC 1.1.1.14), SORD (P07846). Source: Substrate specificity of sheep liver sorbitol dehydrogenase (PMID 9461546).
  - (S)-1-Phenylethanol + NAD+ => NADH + H+ + Acetophenone; tissue liver; pH 9.9, 23.5 °C; concentration((S)-1-Phenylethanol) 0.0014 to 0.035 M, Km((S)-1-Phenylethanol) 0.007 M, concentration(NAD+) 0.001 M, kcat 0.1 s^-1, kcat/Km((S)-1-Phenylethanol) 1.4e+04 M^-1 s^-1